Organism: Bacillus cereus (strain Q1)

Sub-pathway: N-formimidoyl-L-glutamate from L-histidine
Step 1 of 3: Histidine ammonia-lyase, gene hutH (BCQ_3452), UniProt B9IUH0, EC 4.3.1.3
  L-histidine = trans-urocanate + NH4(+) [RHEA:21232]
  Location: Cytoplasm
  Evidence for the pathway: by sequence model
Step 2 of 3: Urocanate hydratase, gene hutU (BCQ_3451), UniProt B9IUG9, EC 4.2.1.49
  4-imidazolone-5-propanoate = trans-urocanate + H2O [RHEA:13101]
  Cofactors: NAD(+)
  Location: Cytoplasm
  Evidence for the pathway: by sequence model
Step 3 of 3: Imidazolonepropionase, gene hutI (BCQ_3450), UniProt B9IUG8, EC 3.5.2.7
  4-imidazolone-5-propanoate + H2O = N-formimidoyl-L-glutamate [RHEA:23660]
  Cofactors: Zn(2+), Fe(3+)
  Location: Cytoplasm
  Function: Catalyzes the hydrolytic cleavage of the carbon-nitrogen bond in imidazolone-5-propanoate to yield N-formimidoyl-L-glutamate. It is the third step in the universal histidine degradation pathway.
  Evidence for the pathway: by sequence model

Pathway: L-histidine degradation into L-glutamate (amino-acid degradation) in Bacillus cereus (strain Q1).
